benserazide, levodopa drug combination
Rattus norvegicus, Comparative Toxicogenomics Database, MeSH C005177

Benserazide, levodopa drug combination results in increased phosphorylation of protein:
- Mapk1, Mapk3 (PMID 18434508)

Benserazide, levodopa drug combination results in increased expression of protein:
- Fosb (PMID 18434508)

Interactions in context:
- benserazide, levodopa drug combination inhibits the reaction [1-Methyl-4-phenylpyridinium results in increased expression of BAX mRNA] (PMID 27053303)
- benserazide, levodopa drug combination inhibits the reaction [1-Methyl-4-phenylpyridinium results in decreased expression of BCL2 mRNA] (PMID 27053303)
- benserazide, levodopa drug combination inhibits the reaction [1-Methyl-4-phenylpyridinium results in increased activity of CASP3 protein] (PMID 27053303)
- Lovastatin inhibits the reaction [benserazide, levodopa drug combination results in increased expression of FOSB protein] (PMID 18434508)
- Lovastatin inhibits the reaction [benserazide, levodopa drug combination results in increased phosphorylation of MAPK3 protein] (PMID 18434508)

Effects on cell and tissue processes:
- benserazide, levodopa drug combination inhibits the reaction [1-Methyl-4-phenylpyridinium affects calcium ion homeostasis], in PC12 Cells (PMID 27053303)
- benserazide, levodopa drug combination inhibits the reaction [1-Methyl-4-phenylpyridinium results in increased cell death], in PC12 Cells (PMID 27053303)
- benserazide, levodopa drug combination inhibits the reaction [1-Methyl-4-phenylpyridinium affects mitotic cell cycle], in PC12 Cells (PMID 27053303)
- benserazide, levodopa drug combination inhibits the reaction [1-Methyl-4-phenylpyridinium affects regulation of mitochondrial membrane potential], in PC12 Cells (PMID 27053303)
